MNXR201019: reaction in the MetaNetX namespace

Reaction: S-adenosyl-L-homocysteine + 4-methylamino-L-phenylalanine + H(+) = S-adenosyl-L-methionine + 4-amino-L-phenylalanine
Mass and charge balanced.
Compounds:
- S-adenosyl-L-homocysteine (MNXM1102167; chebi:57856), C14H20N6O5S, charge 0, SMILES NC1=NC=NC2=C1N=CN2[C@@H]1O[C@H](CSCC[C@H]([NH3+])C(=O)[O-])[C@@H](O)[C@H]1O
- 4-methylamino-L-phenylalanine (MNXM1129639; chebi:176804), C10H14N2O2, charge 0, SMILES CNC1=CC=C(C[C@H]([NH3+])C(=O)[O-])C=C1
- H(+) (MNXM1; mnx:PROTON), H, charge 1, SMILES [H+]
- S-adenosyl-L-methionine (MNXM1363767; chebi:59789), C15H23N6O5S, charge 1, SMILES C[S+](CC[C@H]([NH3+])C(=O)[O-])C[C@H]1O[C@@H](N2C=NC3=C2N=CN=C3N)[C@H](O)[C@@H]1O
- 4-amino-L-phenylalanine (MNXM735045; chebi:143072), C9H12N2O2, charge 0, SMILES NC1=CC=C(C[C@H]([NH3+])C(=O)[O-])C=C1

The same reaction in each source database:
- Rhea 67960: 4-amino-L-phenylalanine + S-adenosyl-L-methionine = 4-methylamino-L-phenylalanine + S-adenosyl-L-homocysteine + H(+)
